DPP9 (Homo sapiens): relations recorded in Comparative Toxicogenomics Database
Gene-to-gene relations here were derived automatically, often by joining two papers through a shared chemical. They need not mean that one gene acts on the other.

DPP9 has its expression controlled by INS [PMID 28628672]; TGFB1 [PMID 30165855].
DPP9 has its state changed by AQP7 [PMID 11972053, 32406909]; AQP9 [PMID 11972053, 19341753, 32406909]; AS3MT [PMID 28537708, 32406909]; CTSL [PMID 23968587, 32406909]; CXCL8 [PMID 25435355, 28238931]; GSTO1 [PMID 16930657, 32406909]; HSPA1A [PMID 25435355, 31730894]; PNP [PMID 12928150, 19248796, 32406909]; SLCO1B1 [PMID 16479312, 32406909].
DPP9 is affected by 17beta-estradiol [PMID 22574217, 30165855, 31614463, 32622090]; 2,2',4,4'-Tetrabromodiphenyl ether [PMID 31675489]; 2,3,7,8-tetrachlorodibenzodioxine [PMID 22903824]; 2,4,6-tribromophenol [PMID 31675489]; 2,4-dibromophenyl 2,4,6-tribromophenyl ether [PMID 31675489]; 3,3',5,5'-tetrabromobisphenol A [PMID 31675489]; 3-isobutyl-1-methyl-7H-xanthine [PMID 28628672]; 4,4'-sulfonyldiphenol [PMID 28628672, 30616060]; Aflatoxin B2 alpha [PMID 30157460]; Arsenic [PMID 25304211]; acrolein [PMID 32699268]; alpha-pinene [PMID 32699268]; aristolochic acid A [PMID 33212167]; arsenite(3-) [PMID 32406909]; atrazine [PMID 22378314]; benzo[a]pyrene [PMID 25435355, 27901495, 30157460]; benzo[e]pyrene [PMID 30157460]; bisphenol A [PMID 31601247, 31675489]; bisphenol F [PMID 28628672]; cadmium dichloride [PMID 25596134]; caffeine [PMID 35688186]; chloroacetaldehyde [PMID 25596134]; cisplatin [PMID 25596134]; cyclosporin A [PMID 25596134]; daidzein [PMID 27424125].
DPP9 is affected by daidzein 7-O-beta-D-glucoside [PMID 27424125]; decabromodiphenyl ether [PMID 31675489]; dexamethasone [PMID 28628672]; dicrotophos [PMID 28302478]; dioxygen [PMID 25596134]; doxorubicin [PMID 29803840]; fulvestrant [PMID 31601247]; gallic acid [PMID 34408198]; genistein [PMID 27424125]; genistein 7-O-beta-D-glucoside [PMID 27424125]; glycitein [PMID 27424125]; glycitin [PMID 27424125]; gold molecular entity [PMID 34973136]; ibuprofen [PMID 25596134]; indometacin [PMID 28628672]; ivermectin [PMID 32959892]; methapyrilene [PMID 30157460]; ozone [PMID 32699268]; paracetamol [PMID 22230336]; temozolomide [PMID 31758290]; valproic acid [PMID 25979313]; volatile organic compound [PMID 32699268]; zoledronic acid [PMID 20977926].
DPP9 is in a complex with G3BP1.